Leukotriene C4
KEGG compound C02166
Also called: LTC4

Properties
- Formula: C30H47N3O9S
- Exact mass: 625.3033
- Mol weight: 625.78

Reactions
- Leukotriene A4 + Glutathione <=> Leukotriene C4 (R03059, EC 4.4.1.20)
- Leukotriene C4 + Amino acid <=> Leukotriene D4 + 5-L-Glutamyl amino acid (R03867, EC 2.3.2.2)
- Leukotriene C4 + H2O <=> Leukotriene D4 + L-Glutamate (R09875, EC 3.4.19.14)

Pathways
- Arachidonic acid metabolism (map00590)
- Metabolic pathways (map01100)
- Neuroactive ligand-receptor interaction (map04080)
- Fc epsilon RI signaling pathway (map04664)
- Serotonergic synapse (map04726)
- Bile secretion (map04976)
- Asthma (map05310)

Classification
- Compounds with biological roles > Lipids > Eicosanoids > Leukotrienes
- Lipids > FA  Fatty acyls > FA03 Eicosanoids > FA0302 Leukotrienes

Cross-references
- CAS: 72025-60-6
- PubChem: 5241
- ChEBI: 16978
- LIPIDMAPS: LMFA03020003
- PDB-CCD: LTX[PDBj]
- J-GLOBAL: J263.860F
